hnf4a (ZFIN:ZDB-GENE-030131-1077)
Organism: Danio rerio
Type: Gene Ontology causal activity model

Annotated activities:
- hnf4a has DNA-binding transcription factor activity [genetic interaction: PMID 28385711]
- hnf4a acts causally upstream of or within type B pancreatic cell development [mutant phenotype: PMID 26963759]
- hnf4a acts causally upstream of or within pancreas regeneration [mutant phenotype: PMID 26963759]
- hnf4a acts causally upstream of or within response to bacterium [mutant phenotype: PMID 28385711]
- hnf4a acts causally upstream of or within endocrine pancreas development [mutant phenotype: PMID 26963759]